Category: 7TM uncharacterized proteins
Organism: Homo sapiens
Source: HGNC, mainclass

Members (13):
1. GPR107, GPR108, GPR137, GPR137B, GPR137C, GPR143, GPR157, GPR180, GPR89A, GPR89B, TMEM87A, TMEM87B, TPRA1